Candidate Homo sapiens genes, from OCR of the figure and alias matching: GRIN1, GRIN2B, GRIN3B, GRIN2D, GRIN2A, DYM, GRIN3A, GRIN2C, SLC2A1

Caption: Model of tracheal contractility regulation by NMDA-R1. Pathway in red: binding of glutamate (Glut) to NMDA-R1 expressed by SMCs increases intracellular calcium and induces the synthesis of NO by the overlying epithelium (EpC). NO promotes SM relaxation. Pathway in blue: binding of tPA or uPA (PA) to the NMDA-R1 increases intracellular calcium and overrides the inhibitory effect of epithelial NOS and stimulates contractility.
Paper: Regulation of Airway Contractility by Plasminogen Activators through N-Methyl-D-Aspartate Receptor–1. Taher Nassar, et al. Am J Respir Cell Mol Biol. 2010 Dec;43(6):703-711. PMC2993090, F11
Pathway figure: Model of tracheal contractility regulation by NMDA-R1
